PANX1: innate immunity interactions
Curated in InnateDB. Organism: Homo sapiens.

- PYCARD, CASP1, PANX1 and P2RX7 physically associate with NLRP2 (physical association). anti bait coimmunoprecipitation, astrocyte of the cerebral cortex, PMID 23625868